EC 3.5.2.6: beta-lactamase (BRENDA) (part 25 of 44)
Reaction: A beta-lactam + H2O = a substituted beta-amino acid

KM (continued):
- 0.45 mM for cephalothin (mutant enzyme W154G, 25°C, pH 7, in presence of 1.1 mM sodium bicarbonate); plasmid pGEM-T-easy [Baurin 2009]
- 0.45 mM for cephalothin (pH 7.5, 37°C); [Haemophilus] ducreyi [Lawung 2001]
- 0.454 mM for piperacillin (at 30°C in 100 mM sodium phosphate buffer, pH 7.0); Klebsiella pneumoniae [Bae 2007]
- 0.455 mM for ampicillin (pH 7.2, 25°C, recombinant enzyme); Escherichia coli [Makena 2015]
- 0.46 mM for benzyl [[(2S)-2-hydroxy-2-phenylacetyl]oxy]carbamate (pH not specified in the publication, temperature not specified in the publication); Enterobacter cloacae [Pelto 2010]
- 0.47 mM for ticarcillin; Pseudomonas putida [Docquier 2003]
- 0.484 mM for aztreonam (at 25°C in 50 mM sodium phosphate (pH 7.0)); Serratia fonticola [Fonseca 2007]
- 0.49 mM for ticarcillin; Stenotrophomonas maltophilia [Crowder 1998]
- 0.5 mM for ampicillin (30°C, pH 7.0); Shewanella algae [Heritier 2004]
- 0.5 mM for ampicillin (beta-lactamase III); Bacillus cereus [Conolly 1983]
- 0.5 mM for ceftazidime; Serratia fonticola [Peduzzi 1997]
- 0.5 mM for ceftazidime (30°C, pH 7.0); Yersinia ruckeri [Mammeri 2006]
- 0.5 mM for cephaloridine; Morganella morganii [Toda 1981]
- 0.5 mM for meropenem (30°C, pH 7.0); Shewanella algae [Heritier 2004]
- 0.5 mM for Methicillin; Bacillus cereus [Klemes 1979]
- 0.5 mM for piperacillin (30°C, pH 7.5); Janthinobacterium lividum [Docquier 2004]
- 0.5 mM for ticarcillin (pH not specified in the publication, 30°C, recombinant enzyme); Pseudomonas otitidis [Borgianni 2015]
- 0.505 mM for cefepime (37°C, pH 7.0); Shigella sonnei [Nagano 2009]
- 0.506 mM for cephaloridine (at 30°C in 100 mM sodium phosphate buffer, pH 7.0); Klebsiella pneumoniae [Bae 2007]
- 0.509 mM for ceftazidime; Pseudomonas aeruginosa [Juan 2008]
- 0.509 mM for ceftazidime (VIM-13); Pseudomonas aeruginosa [Juan 2008]
- 0.51 mM for ampicillin; Aeromonas sobria [Walsh 1996]
- 0.52 mM for benzyl [[(2S)-2-hydroxypropanoyl]oxy]carbamate (pH not specified in the publication, temperature not specified in the publication); Enterobacter cloacae [Pelto 2010]
- 0.52 mM for ceftriaxone (in 100 mM MES (pH 6.4)); Mycobacterium tuberculosis [Hugonnet 2007]
- 0.531 mM for Oxacillin (37°C, pH 7.0); Acinetobacter baumannii [Brown 2005]
- 0.54 mM for cefazolin (at 30°C in 50 mM sodium phosphate buffer (pH 7.0)); Serratia marcescens [Michaux 2008]
- 0.54 mM for Oxacillin; Streptomyces sp. [Johnson 1975]
- 0.54 mM for piperacillin; Escherichia coli [Brun 1994]
- 0.55 mM for aztreonam; Escherichia coli [Vakulenko 1999]
- 0.55 mM for benzylpenicillin (T157A mutant, 30°C, pH 6.5); Aeromonas hydrophila [Bebrone 2008]
- 0.55 mM for cefaclor (mutant D120N, pH 7.0, 25°C); Stenotrophomonas maltophilia [Garrity 2004]
- 0.561 mM for ceftazidime (above); Pectobacterium carotovorum [Stoczko 2008]
- 0.57 mM for ampicillin; Streptomyces sp. [Johnson 1975]
- 0.57 mM for Imipenem (T157A mutant, 30°C, pH 6.5); Aeromonas hydrophila [Bebrone 2008]
- 0.575 mM for penicillin G (mutant enzyme P51L); Providencia stuartii [Caporale 2004]
- 0.577 mM for cephalothin (at 30°C in 100 mM sodium phosphate buffer, pH 7.0); Klebsiella pneumoniae [Bae 2007]
- 0.58 mM for cefepime; Pseudomonas aeruginosa [Samuelsen 2008b]
- 0.59 mM for 3-([N-[(2Z)-2-(2-amino-1,3-thiazol-4-yl)-2-(methoxyimino)acetyl]glycyl]oxy)benzoic acid (P99 beta-lactamase); Enterobacter cloacae [Kumar 2004]
- 0.593 mM for ceftazidime; Mycobacterium tuberculosis [Wang 2006]
- 0.593 mM for ceftazidime (at 30°C); Mycobacterium tuberculosis [Wang 2006]
- 0.6 mM for benzylpenicillin (mutant enzyme W154G, 25°C, pH 7, in presence of 1.1 mM sodium bicarbonate); plasmid pGEM-T-easy [Baurin 2009]
- 0.6 mM for cephaloridine; Escherichia coli [Viadiu 1995]
- 0.6 mM for ertapenem (more than); Pseudomonas putida [Koh 2008]
- 0.615 mM for ampicillin (pH 7.5, 25°C, recombinant His-tagged mutant E164A); Klebsiella pneumoniae [Kumar 2018]
- 0.62 mM for cefotaxime (pH 7.0, 22°C, mutant enzyme G240H); plasmid pQE32Chl17 [De Wals 2009]
- 0.63 mM for meropenem; Aeromonas sobria [Yang 1996]
- 0.64 mM for Imipenem (mutant enzyme D120A); Serratia marcescens [Yamaguchi 2005]
- 0.64 mM for ticarcillin; Pectobacterium carotovorum [Stoczko 2008]
- 0.65 mM for cefoxitin (at 30°C in 100 mM sodium phosphate buffer, pH 7.0); Klebsiella pneumoniae [Bae 2007]
- 0.65 mM for Oxacillin (mutant enzyme W154H, 25°C, pH 7, in presence of 1.1 mM sodium bicarbonate); plasmid pGEM-T-easy [Baurin 2009]
- 0.655 mM for cephalothin (pH 8.0, 30°C, recombinant wild-type enzyme); Mycolicibacterium smegmatis [Bansal 2017]
- 0.66 mM for aztreonam (mutant enzyme P51L); Providencia stuartii [Caporale 2004]
- 0.665 mM for ticarcillin; Escherichia coli [Brun 1994]
- 0.667 mM for cefazolin; Pseudomonas aeruginosa [Murata 1981]
- 0.67 mM for cefpirome (30°C, pH 7.0); Shewanella algae [Heritier 2004]
- 0.67 mM for cephaloridine; Escherichia coli [Vakulenko 1999]
- 0.676 mM for ampicillin (pH 7.0, 25°C); Serratia fonticola [Fonseca 2011]
- 0.7 mM for 3-([3-[benzyl(methyl)amino]-3-oxopropanoyl]oxy)benzoic acid (pH 7.5, 25°C); Enterobacter cloacae [Adediran 2010]
- 0.7 mM for cefotaxime (K224Q mutant, 30°C, pH 6.5); Aeromonas hydrophila [Bebrone 2008]
- 0.7 mM for cefoxitin (mutant AmpC-A-S287N); Escherichia coli [Mammeri 2009]
- 0.71 mM for benzylpenicillin (30°C, pH 7.0); Acinetobacter baumannii [Heritier 2005]
- 0.729 mM for piperacillin; Pseudomonas aeruginosa [Juan 2008]
- 0.729 mM for piperacillin (VIM-13); Pseudomonas aeruginosa [Juan 2008]
- 0.73 mM for benzylpenicillin (V67I mutant, 30°C, pH 6.5); Aeromonas hydrophila [Bebrone 2008]
- 0.73 mM for biapenem (H118A mutant, 30°C, pH 6.5); Aeromonas hydrophila [Bebrone 2008]
- 0.74 mM for benzylpenicillin; Streptomyces albus [Johnson 1975]
- 0.75 mM for cephaloridine (30°C, pH 7.0); Shewanella algae [Heritier 2004]
- 0.75 mM for Imipenem (mutant enzyme D120E); Serratia marcescens [Yamaguchi 2005]
- 0.77 mM for Methicillin; Streptomyces albus [Johnson 1975]
- 0.776 mM for penicillin G (pH 7.0, 25°C); Bacillus anthracis [Schlesinger 2011]
- 0.79 mM for cefotaxime (at 30°C in 100 mM sodium phosphate (pH 7)); Alkalihalobacillus clausii [Girlich 2007]
- 0.8 mM for benzylpenicillin (30°C, pH 7.0); Pseudomonas aeruginosa [Girlich 2004]
- 0.8 mM for benzylpenicillin (K226Q mutant, 30°C, pH 6.5); Aeromonas hydrophila [Bebrone 2008]
- 0.8 mM for cefaloridine (30°C, pH 7.0); Shewanella frigidimarina [Poirel 2005b]
- 0.8 mM for cefoxitin (mutant AmpC-B2-S287N); Escherichia coli [Mammeri 2009]
- 0.84 mM for biapenem (K226Q mutant, 30°C, pH 6.5); Aeromonas hydrophila [Bebrone 2008]
- 0.84 mM for cefotaxime (pH 7.0, 22°C, wild-type enzyme); plasmid pQE32Chl17 [De Wals 2009]
- 0.85 mM for nitrocefin (K226Q mutant, 30°C, pH 6.5); Aeromonas hydrophila [Bebrone 2008]
- 0.86 mM for Cloxacillin; Pseudomonas aeruginosa [Samuelsen 2008b]
- 0.87 mM for benzylpenicillin (wild-type, 30°C, pH 6.5); Aeromonas hydrophila [Bebrone 2008]
- 0.9 mM for ampicillin; Streptomyces albus [Johnson 1975]
- 0.9 mM for cephalotin (30°C, pH 7.0); Pseudomonas aeruginosa [Girlich 2004]
- 0.92 mM for benzylpenicillin (N116H/N220G/K224Q mutant, 30°C, pH 6.5); Aeromonas hydrophila [Bebrone 2008]
- 0.92 mM for Imipenem; Pseudomonas putida [Docquier 2003]
- 0.933 mM for Imipenem (pH 7.2, 37°C, recombinant enzyme); Aliivibrio salmonicida [Kristiansen 2015]
- 0.95 mM for ceftriaxone (at 30°C in 100 mM sodium phosphate (pH 7)); Alkalihalobacillus clausii [Girlich 2007]
- 0.95 mM for cephaloridine; Streptomyces sp. [Ogawara 1978]
- 0.95 mM for cephalosporin C; Escherichia coli [Vakulenko 1999]
- 0.956 mM for cefotaxime; Enterobacter cloacae [Mariotte-Boyer 1996]
- 0.97 mM for cefoxitin; Escherichia coli [Alba 2005]
- 0.978 mM for ampicillin; Citrobacter freundii [Sekiguchi 2008]
- 0.99 mM for meropenem (above); Pectobacterium carotovorum [Stoczko 2008]
- 1 mM for benzylpenicillin (V67A mutant, 30°C, pH 6.5); Aeromonas hydrophila [Bebrone 2008]
- 1 mM for carbenicillin; Streptomyces albus [Johnson 1975]
- 1 mM for cefepime (30°C, pH 7.0); Burkholderia cenocepacia [Poirel 2009]
- 1 mM for cefepime (Km above 1.0 mM at 30°C in 100 mM sodium phosphate (pH 7)); Alkalihalobacillus clausii [Girlich 2007]
- 1 mM for cefepime (Km above 1.0 mM, in 0.01 M phosphate buffer (pH 7.0), at 25°C); Kluyvera ascorbata [Rodriguez 2007]
- 1 mM for cefotaxime (mutant AmpC-B2-S287N); Escherichia coli [Mammeri 2009]
- 1 mM for cefoxitin (wild-type AmpC-A); Escherichia coli [Mammeri 2009]
- 1 mM for ceftazidime (Km above 1.0 mM at 30°C in 100 mM sodium phosphate (pH 7)); Alkalihalobacillus clausii [Girlich 2007]
- 1 mM for ceftazidime (Km above 1.0 mM, in 0.01 M phosphate buffer (pH 7.0), at 25°C); Kluyvera ascorbata [Rodriguez 2007]
- 1 mM for ceftazidime (mutant AmpC-B2-S287N); Escherichia coli [Mammeri 2009]
- 1 mM for cephaloridine (K224Q mutant, 30°C, pH 6.5); Aeromonas hydrophila [Bebrone 2008]
- 1 mM for Imipenem (30°C, pH 7.0); Morganella morganii subsp. morganii [Power 2006]
- 1.035 mM for moxalactam (25°C, pH 7.0); Pseudomonas aeruginosa [Castanheira 2004]
- 1.05 mM for cephalosporin C; Streptomyces sp. [Johnson 1975]
- 1.1 mM for cephalosporin C (beta-lactamse II); Bacillus cereus [Thatcher 1975b]
- 1.127 mM for penicillin G; Pseudomonas aeruginosa [Juan 2008]
- 1.127 mM for penicillin G (VIM-13); Pseudomonas aeruginosa [Juan 2008]
- 1.132 mM for ceftazidime; Pseudomonas aeruginosa [Juan 2008]
- 1.132 mM for ceftazidime (VIM-1); Pseudomonas aeruginosa [Juan 2008]
- 1.15 mM for Imipenem (H118A mutant, 30°C, pH 6.5); Aeromonas hydrophila [Bebrone 2008]
- 1.162 mM for cephalexin (pH and temperature not specified in the publication, wild-type enzyme); plasmid pBG66 [Brown 2009]
- 1.2 mM for cefepime; Pseudomonas aeruginosa [Marchiaro 2007]
- 1.28 mM for carbenicillin (pH 7.0, 25°C); Serratia fonticola [Fonseca 2011]
- 1.3 mM for ampicillin (30°C, pH 7.5); Janthinobacterium lividum [Docquier 2004]
- 1.3 mM for nitrocefin (wild-type, 30°C, pH 6.5); Aeromonas hydrophila [Bebrone 2008]
- 1.3 mM for penicillin G (VIM-1); Pseudomonas aeruginosa [Juan 2008]
- 1.3 mM for Sulbactam (in 30 mM sodium cacodylate buffer (pH 6.5) plus 0.05 mM ZnSO4); Chryseobacterium indologenes [Perilli 2006]
- 1.303 mM for penicillin G; Pseudomonas aeruginosa [Juan 2008]
- 1.33 mM for ampicillin (mutant D120N, pH 7.0, 25°C); Stenotrophomonas maltophilia [Garrity 2004]
- 1.33 mM for cephalothin; Streptomyces albus [Johnson 1975]
- 1.34 mM for cephalothin; Escherichia coli [Brun 1994]
- 1.34 mM for penicillin G; Citrobacter freundii [Sekiguchi 2008]
- 1.377 mM for piperacillin; Pseudomonas aeruginosa [Juan 2008]
- 1.38 mM for piperacillin (VIM-1); Pseudomonas aeruginosa [Juan 2008]
- 1.4 mM for cephaloridine; Escherichia coli [Brun 1994]
- 1.4 mM for cephaloridine (pH 7.5, 37°C); [Haemophilus] ducreyi [Lawung 2001]
- 1.45 mM for (6R,7R)-3-[(acetyloxy)methyl]-7-(hydroxyamino)-8-oxo-5-thia-1-azabicyclo[4.2.0]oct-2-ene-2-carboxylate (pH and temperature not specified in the publication); Enterobacter cloacae [Ganta 2009]
- 1.5 mM for 6-aminopenicillanic acid; Bacillus cereus [Klemes 1979]
- 1.5 mM for ampicillin; Pseudomonas putida [Docquier 2003]
- 1.5 mM for biapenem (above, H263A mutant, 30°C, pH 6.5); Aeromonas hydrophila [Bebrone 2008]
- 1.5 mM for biapenem (above, K224Q mutant, 30°C, pH 6.5); Aeromonas hydrophila [Bebrone 2008]
- 1.5 mM for biapenem (above, T157A mutant, 30°C, pH 6.5); Aeromonas hydrophila [Bebrone 2008]
- 1.5 mM for biapenem (above, V67D mutant, 30°C, pH 6.5); Aeromonas hydrophila [Bebrone 2008]
- 1.5 mM for biapenem (above, V67I mutant, 30°C, pH 6.5); Aeromonas hydrophila [Bebrone 2008]
- 1.5 mM for biapenem (above, V67LFKHV mutant, 30°C, pH 6.5); Aeromonas hydrophila [Bebrone 2008]
- 1.5 mM for cefazolin (at 30°C in 50mM sodium phosphate buffer (pH 7.0)); Enterobacter cloacae [Michaux 2008]
- 1.5 mM for cefoxitin (wild-type AmpC-B2); Escherichia coli [Mammeri 2009]
- 1.5 mM for cephalothin (pH and temperature not specified in the publication, mutant enzyme N170G); plasmid pBG66 [Brown 2009]
- 1.5 mM for Imipenem (above, K224Q mutant, 30°C, pH 6.5); Aeromonas hydrophila [Bebrone 2008]
- 1.5 mM for Imipenem (above, V67LFKHV mutant, 30°C, pH 6.5); Aeromonas hydrophila [Bebrone 2008]
- 1.56 mM for cephalexin (pH and temperature not specified in the publication, mutant enzyme N170A); plasmid pBG66 [Brown 2009]
- 1.57 mM for cefoxitin (above); Pectobacterium carotovorum [Stoczko 2008]
- 1.6 mM for ampicillin; Pectobacterium carotovorum [Stoczko 2008]
- 1.66 mM for aztreonam (mutant enzyme S164R); Providencia stuartii [Caporale 2004]
- 1.7 mM for cephaloridine (K226Q mutant, 30°C, pH 6.5); Aeromonas hydrophila [Bebrone 2008]
- 1.7 mM for Imipenem (H263A mutant, 30°C, pH 6.5); Aeromonas hydrophila [Bebrone 2008]
- 1.7 mM for Methicillin; Bacteroides fragilis [Toney 1997]
- 1.737 mM for ampicillin; Pseudomonas aeruginosa [Juan 2008]
- 1.74 mM for ampicillin (VIM-1); Pseudomonas aeruginosa [Juan 2008]
- 1.753 mM for piperacillin; Enterobacter cloacae [Gacar 2005]
- 1.8 mM for Imipenem (30°C, pH 7.0); Shewanella frigidimarina [Poirel 2005b]
- 1.8 mM for tazobactam; Pseudomonas putida [Koh 2008]
- 1.85 mM for Oxacillin (30°C, pH not specified in the publication); Acinetobacter bereziniae [Bonnin 2012]
- 1.87 mM for cefepime; Pseudomonas aeruginosa [Juan 2008]
- 1.87 mM for cefepime (VIM-13); Pseudomonas aeruginosa [Juan 2008]
- 10 mM for benzylpenicillin (30°C); Fusobacterium nucleatum [Voha 2006]
- 10 mM for Imipenem (wild-type AmpC-A); Escherichia coli [Mammeri 2009]
- 106 mM for cephalothin (30°C, pH 7.0); Morganella morganii subsp. morganii [Power 2006]
- 13 mM for ceftazidime (in 50 mM phosphate buffer (pH 7.0), at 30°C); Escherichia coli [Ishii 2007]
- 130 mM for cephaloridine (mutant AmpC-B2-S287N); Escherichia coli [Mammeri 2009]
- 16 mM for nitrocefin (lactamase NiZn-L1, 25°C, pH 7.0); Escherichia coli [Hu 2009a]
- 18 mM for nitrocefin (lactamase Ni-L1, 25°C, pH 7.0); Escherichia coli [Hu 2009a]
- 2 mM for cephaloridine (wild-type, 25°C, pH 7, in presence of 1.1 mM sodium bicarbonate); plasmid pGEM-T-easy [Baurin 2009]
- 2 mM for Imipenem (Km above 2 mM, in 100 mM Tris-H2SO4, 300 mM K2SO4 (pH 7.0), at 30°C); Achromobacter xylosoxidans [Doi 2008]
- 2 mM for Imipenem (mutant AmpC-B2-S287N); Escherichia coli [Mammeri 2009]
- 2 mM for Methicillin (beta-lactamase III); Bacillus cereus [Conolly 1983]
- 2 mM for nitrocefin (above, V67LFKHV mutant, 30°C, pH 6.5); Aeromonas hydrophila [Bebrone 2008]
- 2.4 mM for moxalactam (30°C, pH 7.0); Shewanella frigidimarina [Poirel 2005b]
- 2.5 mM for aztreonam (30°C, pH 7.0); Burkholderia cenocepacia [Poirel 2009]
- 2.5 mM for cephaloridine (30°C, pH 7.0); Acinetobacter baumannii [Heritier 2005]
- 2.5 mM for Imipenem (30°C, pH 7.0); Shewanella livingstonensis [Poirel 2005b]
- 2.5 mM for meropenem (30°C, pH 7.0); Burkholderia cenocepacia [Poirel 2009]
- 2.59 mM for cephalexin (pH and temperature not specified in the publication, mutant enzyme N170G); plasmid pBG66 [Brown 2009]
- 2.6 mM for amoxicillin (30°C, pH 7.0); Shewanella frigidimarina [Poirel 2005b]
- 2.6 mM for benzylpenicillin (mutant enzyme D120A); Serratia marcescens [Yamaguchi 2005]
- 2.7 mM for aztreonam; Pseudomonas aeruginosa [Samuelsen 2008b]
- 2.8 mM for 3-([[(2S)-3-(benzylamino)-2-methyl-3-oxopropanoyl]oxy]methyl)benzoic acid (pH 7.5, 25°C); Enterobacter cloacae [Adediran 2010]
- 2.8 mM for ticarcillin (30°C, pH 7.0); Acinetobacter baumannii [Heritier 2005]
- 2.86 mM for cephaloglycin; Streptomyces sp. [Johnson 1975]
- 25 mM for cefotaxime (wild-type AmpC-A); Escherichia coli [Mammeri 2009]
- 270 mM for ceftazidime (wild-type AmpC-B2); Escherichia coli [Mammeri 2009]
- 3 mM for ampicillin (pH 7.0, 25°C); Pseudomonas aeruginosa [Lassaux 2011]
- 3 mM for ceftazidime (30°C, pH 7.0); Burkholderia cenocepacia [Poirel 2009]
- 3.1 mM for Imipenem (mutant enzyme D120A, 1 mM Zn(NO3)2 added); Serratia marcescens [Yamaguchi 2005]
- 3.3 mM for benzylpenicillin (beta-lactamse II); Bacillus cereus [Thatcher 1975b]
- 3.3 mM for ceftazidime (beta-lactamases CTX-M-26); Klebsiella pneumoniae [Munday 2004]
- 3.33 mM for cephalosporin C; Streptomyces albus [Johnson 1975]
- 3.6 mM for Imipenem (30°C, pH 7.0); Acinetobacter baumannii [Heritier 2005]
- 3.7 mM for Oxacillin (30°C, pH 7.0); Acinetobacter baumannii [Heritier 2005]
- 3.84 mM for cephaloglycin; Streptomyces albus [Johnson 1975]
- 30 mM for cephalothin (wild-type AmpC-A); Escherichia coli [Mammeri 2009]
- 32 mM for Imipenem (wild-type AmpC-B2); Escherichia coli [Mammeri 2009]
- 36 mM for Oxacillin (30°C); Fusobacterium nucleatum [Voha 2006]
- 36.46 mM for Bocillin-FL (pH 8.0, 30°C, recombinant enzyme Y194F); Mycolicibacterium smegmatis [Bansal 2017]
- 37 mM for cefepime (mutant AmpC-B2-S287N); Escherichia coli [Mammeri 2009]
- 4 mM for piperacillin (30°C, pH 7.0); Acinetobacter baumannii [Heritier 2005]
- 4.3 mM for Imipenem (H196A mutant, 30°C, pH 6.5); Aeromonas hydrophila [Bebrone 2008]
- 4.5 mM for cephaloridine (above, H118A mutant, 30°C, pH 6.5); Aeromonas hydrophila [Bebrone 2008]
- 4.5 mM for cephaloridine (above, H196A mutant, 30°C, pH 6.5); Aeromonas hydrophila [Bebrone 2008]
- 4.5 mM for meropenem (30°C, pH 7.0); Acinetobacter baumannii [Heritier 2005]
- 4.53 mM for cephalexin; Streptomyces albus [Johnson 1975]
- 4.7 mM for ceftazidime (30°C, pH 7.0); Shewanella algae [Heritier 2004]
- 45 mM for cefotaxime (wild-type AmpC-B2); Escherichia coli [Mammeri 2009]
- 45 mM for cephalothin (mutant AmpC-B2-S287N); Escherichia coli [Mammeri 2009]
- 47 mM for cephalothin (30°C); Fusobacterium nucleatum [Voha 2006]
- 5 mM for benzylpenicillin (above, H196A mutant, 30°C, pH 6.5); Aeromonas hydrophila [Bebrone 2008]
- 5 mM for benzylpenicillin (above, K224Q mutant, 30°C, pH 6.5); Aeromonas hydrophila [Bebrone 2008]
- 5 mM for benzylpenicillin (above, V67D mutant, 30°C, pH 6.5); Aeromonas hydrophila [Bebrone 2008]
- 5.1 mM for cefuroxime (in 100 mM MES (pH 6.4)); Mycobacterium tuberculosis [Hugonnet 2007]
- 5.5 mM for cephalothin (mutant AmpC-A-S287N); Escherichia coli [Mammeri 2009]
- 58.28 mM for Bocillin-FL (pH 8.0, 30°C, recombinant enzyme E193A); Mycolicibacterium smegmatis [Bansal 2017]
- 6 mM for aztreonam (30°C, pH 7.0); Shewanella frigidimarina [Poirel 2005b]
- 6 mM for cephaloridine (wild-type, 30°C, pH 6.5); Aeromonas hydrophila [Bebrone 2008]
- 60 mM for cephaloridine (mutant AmpC-A-S287N); Escherichia coli [Mammeri 2009]
- 650 mM for cephaloridine (wild-type AmpC-A); Escherichia coli [Mammeri 2009]
- 70 mM for ceftazidime (wild-type AmpC-A); Escherichia coli [Mammeri 2009]
- 75 mM for cefepime (mutant AmpC-A-S287N); Escherichia coli [Mammeri 2009]
- 76 mM for ampicillin (30°C); Fusobacterium nucleatum [Voha 2006]
- 8 mM for benzylpenicillin (mutant enzyme D120A, 1 mM Zn(NO3)2 added); Serratia marcescens [Yamaguchi 2005]
- 85 mM for cephalothin (wild-type AmpC-B2); Escherichia coli [Mammeri 2009]
- 9.5 mM for cephaloridine (beta-lactamase III); Bacillus cereus [Conolly 1983]
- 950 mM for cephaloridine (wild-type AmpC-B2); Escherichia coli [Mammeri 2009]
- for cefepime (above 0.2); Pseudomonas putida [Koh 2008]
- for ertapenem (above 0.6); Pseudomonas putida [Koh 2008]

References:
[Conolly 1983] Conolly, A.K.; Waley, S.G. Characterization of the membrane beta-lactamase in Bacillus cereus 569/H/9 (1983), Biochemistry, 22, 4647-4651.
[Toda 1981] Toda, M.; Inoue, M.; Mitsuhashi, S. Properties of cephalosporinase from Proteus morganii (1981), J. Antibiot., 11, 1469-1475.
[Murata 1981] Murata, T.; Minami, S.; Yasuda, K.; Iyobe, S.; Inoue, M.; Mitsuhashi, S. Purification and properties of cephalosporinase from Pseudomonas aeruginosa (1981), J. Antibiot., 9, 1164-1170.
[Klemes 1979] Klemes, Y.; Citri, N. Preparation and properties of an immobilized derivative of penicillinase (1979), Biotechnol. Bioeng., 21, 897-905.
[Ogawara 1978] Ogawara, H.; Minagawa, T.; Nishizaki, H. Property of the beta-lactamase from Streptomyces E750-3 (1978), J. Antibiot., 9, 923-925.
[Johnson 1975] Johnson, K.; Duez, C.; Frere, J.M.; Ghuysen, J.M. beta-Lactamases (Actinomycetes species) (1975), Methods Enzymol., 43, 687-698.
[Thatcher 1975b] Thatcher, D.R. beta-Lactamase (Bacillus cereus) (1975), Methods Enzymol., 43, 640-652.
[Vakulenko 1999] Vakulenko, S.B.; Taibi-Tronche, P.; Toth, M.; Massova, I.; Lerner, S.A.; Mobashery, S. Effects on substrate profile by mutational substitutions at position 164 and 179 of the class A TEMpUC19beta-lactamase from Escherichia coli (1999), J. Biol. Chem., 274, 23052-23060.
[Crowder 1998] Crowder, M.W.; Walsh, T.R.; Banovic, L.; Pettit, M.; Spencer, J. Overexpression, purification, and characterization of the cloned metallo-beta-lactamase L1 from Stenotrophomonas maltophilia (1998), Antimicrob. Agents Chemother., 42, 921-926.
[Peduzzi 1997] Peduzzi, J.; Farzaneh, S.; Reynaud, A.; Barthelemy, M.; Labia, R. Characterization and amino acid sequence analysis of a new oxyimino cephalosporin-hydrolysing class A beta-lactamase from Serratia fonticolc CUV (1997), Biochim. Biophys. Acta, 1341, 58-70.
[Toney 1997] Toney, J.H.; Wu, J.K.; Overbye, K.M.; Thompson, C.M.; Pompliano, D.L. High-yield expression, purification, and characterization of active, soluble Bacteroides fragilis metallo-beta-lactamase, CcrA (1997), Protein Expr. Purif., 9, 355-362.
[Mariotte-Boyer 1996] Mariotte-Boyer, S.; Nicolas-Chanoine, M.H.; Labia, R. A kinetic study of NMC-A beta-lactamase, an Ambler class A carbapenemase also hydrolysing cephamycins (1996), FEMS Microbiol. Lett., 143, 29-33.
[Yang 1996] Yang, A.; Bush, K. Biochemical characterization of the carbapenem-hydrolyzing beta-lactamse AsbM1 from Aeromonas sobria AER 14M; a member of a novel subgroup of metallo-beta-lactamases (1996), FEMS Microbiol. Lett., 137, 193-200.
[Walsh 1996] Walsh, T.R.; Gamblin, S.; Emery, D.; McGowan, A.P.; Bennett, P.M. Enzyme kinetics and biochemical analysis of ImiS, the metallo-beta-lactamase from Aeromonas sobria 163a (1996), J. Antimicrob. Chemother., 37, 423-431.
[Viadiu 1995] Viadiu, H.; Osuna, J.; Fink, A.L.; Soberon, X. A new TEM beta-lactamase double mutant with broadened specificity reveals substrate-dependent functional interactions (1995), J. Biol. Chem., 270, 781-787.
[Brun 1994] Brun, T.; Peduzzi, J.; Canica, M.M.; Gerard, P.; Nevot, P.; Barthelemy, M.; Labia, R. Characterization and amino acid sequence of IRT-4, a novel TEM-type enzyme with a decreased susceptibility to beta-lactamase inhibitors (1994), FEMS Microbiol. Lett., 120, 111-118.
[Kumar 2004] Kumar, S.; Adediran, S.A.; Nukaga, M.; Pratt, R.F. Kinetics of turnover of cefotaxime by the Enterobacter cloacae P99 and GCl beta-lactamases: two free enzyme forms of the P99 beta-lactamase detected by a combination of pre- and post-steady state kinetics (2004), Biochemistry, 43, 2664-2672.
[Garrity 2004] Garrity, J.D.; Carenbauer, A.L.; Herron, L.R.; Crowder, M.W. Metal binding Asp-120 in metallo-beta-lactamase L1 from Stenotrophomonas maltophilia plays a crucial role in catalysis (2004), J. Biol. Chem., 279, 920-927.
[Lawung 2001] Lawung, R.; Prachayasittikul, V.; Bulow, L. Purification and characterization of a beta-lactamase from Haemophilus ducreyi in Escherichia coli (2001), Protein Expr. Purif., 23, 151-158.
[Heritier 2004] Heritier, C.; Poirel, L.; Nordmann, P. Genetic and biochemical characterization of a chromosome-encoded carbapenem-hydrolyzing ambler class D beta-lactamase from Shewanella algae (2004), Antimicrob. Agents Chemother., 48, 1670-1675.
[Girlich 2004] Girlich, D.; Naas, T.; Nordmann, P. Biochemical characterization of the naturally occurring oxacillinase OXA-50 of Pseudomonas aeruginosa (2004), Antimicrob. Agents Chemother., 48, 2043-2048.
[Caporale 2004] Caporale, B.; Franceschini, N.; Perilli, M.; Segatore, B.; Rossolini, G.M.; Amicosante, G. Biochemical characterization of laboratory mutants of extended-spectrum beta-lactamase TEM-60 (2004), Antimicrob. Agents Chemother., 48, 3579-3582.
[Castanheira 2004] Castanheira, M.; Toleman, M.A.; Jones, R.N.; Schmidt, F.J.; Walsh, T.R. Molecular characterization of a beta-lactamase gene, blaGIM-1, encoding a new subclass of metallo-beta-lactamase (2004), Antimicrob. Agents Chemother., 48, 4654-4661.
[Docquier 2004] Docquier, J.D.; Lopizzo, T.; Liberatori, S.; Prenna, M.; Thaller, M.C.; Frere, J.M.; Rossolini, G.M. Biochemical characterization of the THIN-B metallo-beta-lactamase of Janthinobacterium lividum (2004), Antimicrob. Agents Chemother., 48, 4778-4783.
[Munday 2004] Munday, C.J.; Boyd, D.A.; Brenwald, N.; Miller, M.; Andrews, J.M.; Wise, R.; Mulvey, M.R.; Hawkey, P.M. Molecular and kinetic comparison of the novel extended-spectrum beta-lactamases CTX-M-25 and CTX-M-26 (2004), Antimicrob. Agents Chemother., 48, 4829-4834.
[Heritier 2005] Heritier, C.; Poirel, L.; Fournier, P.E.; Claverie, J.M.; Raoult, D.; Nordmann, P. Characterization of the naturally occurring oxacillinase of Acinetobacter baumannii (2005), Antimicrob. Agents Chemother., 49, 4174-4179.
[Gacar 2005] Gacar, G.G.; Midilli, K.; Kolayli, F.; Ergen, K.; Gundes, S.; Hosoglu, S.; Karadenizli, A.; Vahaboglu, H. Genetic and enzymatic properties of metallo-beta-lactamase VIM-5 from a clinical isolate of Enterobacter cloacae (2005), Antimicrob. Agents Chemother., 49, 4400-4403.
[Alba 2005] Alba, J.; Ishii, Y.; Thomson, K.; Moland, E.S.; Yamaguchi, K. Kinetics study of KPC-3, a plasmid-encoded class A carbapenem-hydrolyzing beta-lactamase (2005), Antimicrob. Agents Chemother., 49, 4760-4762.
[Voha 2006] Voha, C.; Docquier, J.D.; Rossolini, G.M.; Fosse, T. Genetic and biochemical characterization of FUS-1 (OXA-85), a narrow-spectrum class D beta-lactamase from Fusobacterium nucleatum subsp. polymorphum (2006), Antimicrob. Agents Chemother., 50, 2673-2679.
[Wang 2006] Wang, F.; Cassidy, C.; Sacchettini, J.C. Crystal structure and activity studies of the Mycobacterium tuberculosis beta-lactamase reveal its critical role in resistance to beta-lactam antibiotics (2006), Antimicrob. Agents Chemother., 50, 2762-2771.
[Power 2006] Power, P.; Galleni, M.; Ayala, J.A.; Gutkind, G. Biochemical and molecular characterization of three new variants of AmpC beta-lactamases from Morganella morganii (2006), Antimicrob. Agents Chemother., 50, 962-967.
[Brown 2005] Brown, S.; Young, H.K.; Amyes, S.G. Characterisation of OXA-51, a novel class D carbapenemase found in genetically unrelated clinical strains of Acinetobacter baumannii from Argentina (2005), Clin. Microbiol. Infect., 11, 15-23.
[Mammeri 2006] Mammeri, H.; Poirel, L.; Nazik, H.; Nordmann, P. Cloning and functional characterization of the ambler class C beta-lactamase of Yersinia ruckeri (2006), FEMS Microbiol. Lett., 257, 57-62.
[Poirel 2005b] Poirel, L.; Heritier, C.; Nordmann, P. Genetic and biochemical characterization of the chromosome-encoded class B beta-lactamases from Shewanella livingstonensis (SLB-1) and Shewanella frigidimarina (SFB-1) (2005), J. Antimicrob. Chemother., 55, 680-685.
[Yamaguchi 2005] Yamaguchi, Y.; Kuroki, T.; Yasuzawa, H.; Higashi, T.; Jin, W.; Kawanami, A.; Yamagata, Y.; Arakawa, Y.; Goto, M.; Kurosaki, H. Probing the role of Asp-120(81) of metallo-beta-lactamase (IMP-1) by site-directed mutagenesis, kinetic studies, and X-ray crystallography (2005), J. Biol. Chem., 280, 20824-20832.
[Docquier 2003] Docquier, J.D.; Riccio, M.L.; Mugnaioli, C.; Luzzaro, F.; Endimiani, A.; Toniolo, A.; Amicosante, G.; Rossolini, G.M. IMP-12, a new plasmid-encoded metallo-beta-lactamase from a Pseudomonas putida clinical isolate. (2003), Antimicrob. Agents Chemother., 47, 1522-1528.
[Perilli 2006] Perilli, M.; Caporale, B.; Celenza, G.; Pellegrini, C.; Docquier, J.D.; Mezzatesta, M.; Rossolini, G.M.; Stefani, S.; Amicosante, G. Identification and characterization of a new metallo-beta-lactamase, IND-5, from a clinical isolate of Chryseobacterium indologenes (2006), Antimicrob. Agents Chemother., 51, 2988-2990.
[Girlich 2007] Girlich, D. ; Leclercq, R. ; Naas, T.; Nordmanni, P. Molecular and biochemical characterization of the chromosome-encoded class A beta-lactamase BCL-1 from Bacillus clausii (2007), Antimicrob. Agents Chemother., 51, 4009-4014.
[Fonseca 2007] Fonseca, F.; Sarmento, A.C.; Henriques, I.; Samyn, B.; van Beeumen, J.; Domingues,P.; Domingues, M.R.; Saavedra, M.J.; and Correia, A. Biochemical characterization of SFC-1, a class A carbapenem-hydrolyzing beta-lactamase (2007), Antimicrob. Agents Chemother., 51, 4512-4514.
[Doi 2008] Doi, Y.; Poirel, L.; Paterson, D.L.; Nordmann, P. Characterization of a naturally occurring class D beta-lactamase from Achromobacter xylosoxidans (2008), Antimicrob. Agents Chemother., 52, 1952-1956.
[Marchiaro 2007] Marchiaro, P.; Tomatis, P.E.; Mussi, M.A.; Pasteran, F.; Viale, A.M; Limansky, A.S.; Vila, A.J. Biochemical characterization of metallo-beta-lactamase VIM-11 from a Pseudomonas aeruginosa clinical strain (2007), Antimicrob. Agents Chemother., 52, 2250-2252.
[Hugonnet 2007] Hugonnet, J.E.; Blanchard, J.S. Irreversible inhibition of the Mycobacterium tuberculosis beta-lactamase by clavulanate (2007), Biochemistry, 46, 11998-12004.
[Bae 2007] Bae, I.K.; Lee, Y-N.; Jeong, S.H.; Hong, S.G.; Lee, J.H.; Lee, S.H.; Kim, H.J.; Youn, H. Genetic and biochemical characterization of GES-5, an extended-spectrum class A beta-lactamase from Klebsiella pneumoniae (2007), Diagn. Microbiol. Infect. Dis., 58, 465-468.
[Michaux 2008] Michaux, C.; Massant, J.; Kerff, F.; Frere, J.M.; Docquier, J.D.; Vandenberghe, I.; Samyn, B.; Pierrard, A.; Feller, G.; Charlier, P.; Van Beeumen, J.; Wouters, J. Crystal structure of a cold-adapted class C beta-lactamase (2008), FEBS J., 275, 1687-1697.
[Ishii 2007] Ishii, Y.; Galleni, M.; Ma, L.; Frere, J.-M.; Yamaguchi, K. Biochemical characterisation of the CTX-M-14 beta-lactamase (2007), Int. J. Antimicrob. Agents, 29, 159-164.
[Rodriguez 2007] Rodriguez, M.M.; Power, P.; Bauvois, C.; Di Conza, J.; Ayala, J.A.; Galleni, M.; Gutkind, G. Characterisation of KLUA-9, a beta-lactamase from extended-spectrum cephalosporin-susceptible Kluyvera ascorbata, and genetic organisation of blaKLUA-9 (2007), Int. J. Antimicrob. Agents, 29, 332-337.
[Juan 2008] Juan, C.; Beceiro, A.; Gutiérrez, O.; Albertí, S.; Garau, M.; Pérez, J.L.; Bou, G.; Oliver, A. Characterization of the new metallo-beta-lactamase VIM-13 and its integron-borne gene from a Pseudomonas aeruginosa clinical isolate in Spain (2008), Antimicrob. Agents Chemother., 52, 3589-3596.
[Koh 2008] Koh, T.H.; Yamaguchi, K.; Ishii, Y. Characterisation of the metallo-beta-lactamase VIM-6 and its genetic support (2008), Int. J. Antimicrob. Agents, 32, 446-449.
[Stoczko 2008] Stoczko, M.; Frere, J.; Rossolini, G.M.; Docquier, J. Functional diversity among metallo-beta -lactamases: characterization of the CAR-1 enzyme of Erwinia carotovora (2008), Antimicrob. Agents Chemother., 52, 2473-2479.
[Samuelsen 2008b] Samuelsen, O.; Castanheira, M.; Walsh, T.R.; Spencer, J. Kinetic characterization of VIM-7, a divergent member of the VIM metallo-beta -lactamase family (2008), Antimicrob. Agents Chemother., 52, 2905-2908.
[Sekiguchi 2008] Sekiguchi, J.; Morita, K.; Kitao, T.; Watanabe, N.; Okazaki, M.; Miyoshi-Akiyama, T.; Kanamori, M.; Kirikae, T. KHM-1, a novel plasmid-mediated metallo-beta -lactamase from a Citrobacter freundii clinical isolate (2008), Antimicrob. Agents Chemother., 52, 4194-4197.
[Mammeri 2009] Mammeri, H.; Galleni, M.; Nordmann, P. Role of the Ser-287-Asn replacement in the hydrolysis spectrum extension of AmpC beta -lactamases in Escherichia coli (2009), Antimicrob. Agents Chemother., 53, 323-326.
[Nagano 2009] Nagano, Y.; Nagano, N.; Wachino, J.; Ishikawa, K.; Arakawa, Y. Novel chimeric beta -lactamase CTX-M-64, a hybrid of CTX-M-15-like and CTX-M-14 beta -lactamases, found in a Shigella sonnei strain resistant to various oxyimino-cephalosporins, including ceftazidime (2009), Antimicrob. Agents Chemother., 53, 69-74.
[Poirel 2009] Poirel, L.; Rodriguez-Martinez, J.; Plesiat, P.; Nordmann, P. Naturally occurring class A beta -lactamases from the Burkholderia cepacia complex (2009), Antimicrob. Agents Chemother., 53, 876-882.
[Bebrone 2008] Bebrone, C.; Anne, C.; Kerff, F.; Garau, G.; De Vriendt, K.; Lantin, R.; Devreese, B.; Van Beeumen, J.; Dideberg, O.; Frere, J.; Galleni, M. Mutational analysis of the zinc- and substrate-binding sites in the CphA metallo-beta -lactamase from Aeromonas hydrophila (2008), Biochem. J., 414, 151-159.
[Hu 2009a] Hu, Z.; Spadafora, L.J.; Hajdin, C.E.; Bennett, B.; Crowder, M.W. Structure and mechanism of copper- and nickel-substituted analogues of metallo-beta -lactamase L1 (2009), Biochemistry, 48, 2981-2989.
[Baurin 2009] Baurin, S.; Vercheval, L.; Bouillenne, F.; Falzone, C.; Brans, A.; Jacquamet, L.; Ferrer, J.L.; Sauvage, E.; Dehareng, D.; Frere, J.M.; Charlier, P.; Galleni, M.; Kerff, F. Critical role of tryptophan 154 for the activity and stability of class D beta-lactamases (2009), Biochemistry, 48, 11252-11263.
[Ganta 2009] Ganta, S.R.; Perumal, S.; Pagadala, S.R.; Samuelsen, O.; Spencer, J.; Pratt, R.F.; Buynak, J.D. Approaches to the simultaneous inactivation of metallo- and serine-beta-lactamases (2009), Bioorg. Med. Chem. Lett., 19, 1618-1622.
[Brown 2009] Brown, N.G.; Shanker, S.; Prasad, B.V.; Palzkill, T. Structural and biochemical evidence that a TEM-1 beta-lactamase N170G active site mutant acts via substrate-assisted catalysis (2009), J. Biol. Chem., 284, 33703-33712.
[De Wals 2009] De Wals, P.Y.; Doucet, N.; Pelletier, J.N. High tolerance to simultaneous active-site mutations in TEM-1 beta-lactamase: Distinct mutational paths provide more generalized beta-lactam recognition (2009), Protein Sci., 18, 147-160.
[Lassaux 2011] Lassaux, P.; Traore, D.A.; Loisel, E.; Favier, A.; Docquier, J.D.; Sohier, J.S.; Laurent, C.; Bebrone, C.; Frere, J.M.; Ferrer, J.L.; Galleni, M. Biochemical and structural characterization of the subclass B1 metallo-beta-lactamase VIM-4 (2011), Antimicrob. Agents Chemother., 55, 1248-1255.
[Fonseca 2011] Fonseca, F.; Arthur, C.J.; Bromley, E.H.; Samyn, B.; Moerman, P.; Saavedra, M.J.; Correia, A.; Spencer, J. Biochemical characterization of Sfh-I, a subclass B2 metallo-beta-lactamase from Serratia fonticola UTAD54 (2011), Antimicrob. Agents Chemother., 55, 5392-5395.
[Bonnin 2012] Bonnin, R.A.; Ocampo-Sosa, A.A.; Poirel, L.; Guet-Revillet, H.; Nordmann, P. Biochemical and genetic characterization of carbapenem-hydrolyzing beta-lactamase OXA-229 from Acinetobacter bereziniae (2012), Antimicrob. Agents Chemother., 56, 3923-3927.
[Pelto 2010] Pelto, R.B.; Pratt, R.F. Serendipitous discovery of alpha-hydroxyalkyl esters as beta-lactamase substrates (2010), Biochemistry, 49, 10496-10506.
[Adediran 2010] Adediran, S.; Cabaret, D.; Lohier, J.; Wakselman, M.; Pratt, R. Substituted aryl malonamates as new serine beta-lactamase substrates: structure-activity studies (2010), Bioorg. Med. Chem., 18, 282-291.
[Schlesinger 2011] Schlesinger, S.R.; Kim, S.G.; Lee, J.S.; Kim, S.K. Purification development and characterization of the zinc-dependent metallo-beta-lactamase from Bacillus anthracis (2011), Biotechnol. Lett., 33, 1417-1422.
[Borgianni 2015] Borgianni, L.; De Luca, F.; Thaller, M.C.; Chong, Y.; Rossolini, G.M.; Docquier, J.D. Biochemical characterization of the POM-1 metallo-beta-lactamase from Pseudomonas otitidis (2015), Antimicrob. Agents Chemother., 59, 1755-1758.
[Makena 2015] Makena, A.; Brem, J.; Pfeffer, I.; Geffen, R.E.; Wilkins, S.E.; Tarhonskaya, H.; Flashman, E.; Phee, L.M.; Wareham, D.W.; Schofield, C.J. Biochemical characterization of New Delhi metallo-beta-lactamase variants reveals differences in protein stability (2015), J. Antimicrob. Chemother., 70, 463-469.
[Kristiansen 2015] Kristiansen, A.; Grgic, M.; Altermark, B.; Leiros, I. Properties and distribution of a metallo-beta-lactamase (ALI-1) from the fish pathogen Aliivibrio salmonicida LFI1238 (2015), J. Antimicrob. Chemother., 70, 766-772.
[Kumar 2018] Kumar, G.; Biswal, S.; Nathan, S.; Ghosh, A.S. Glutamate residues at positions 162 and 164 influence the beta-lactamase activity of SHV-14 obtained from Klebsiella pneumoniae (2018), FEMS Microbiol. Lett., 365, fnx259 .
[Bansal 2017] Bansal, A.; Kar, D.; Pandey, S.D.; Matcha, A.; Kumar, N.G.; Nathan, S.; Ghosh, A.S. A tyrosine residue along with a glutamic acid of the omega-like loop governs the beta-lactamase activity of MSMEG_4455 in Mycobacterium smegmatis (2017), Protein J., 36, 220-227 .